tlr3 (ZFIN:ZDB-GENE-040219-7)
Organism: Danio rerio
Type: Gene Ontology causal activity model

Annotated activities:
- tlr3 acts causally upstream of or within response to virus [direct assay: PMID 15829296]
- tlr3 acts causally upstream of or within response to bacterium [direct assay: PMID 15829296]
- tlr3 has protein binding [physical interaction: PMID 17372010]